GCOM1 (GRINL1A complex locus)
Signalling relations curated in SPIKE. Organism: Homo sapiens.

- Interacts with: CEBPG (Y2H) [PMID 16189514]; AHSP (Y2H) [PMID 16169070]; APOD (Y2H) [PMID 16169070]; MYO3A (Y2H) [PMID 16169070]; UQCRQ (Y2H) [PMID 16169070]; MYO9A (Y2H) [PMID 16169070]; ANKHD1 (Y2H) [PMID 16169070]; HIGD1B (Y2H) [PMID 16169070]; CEP126 (Y2H) [PMID 16169070]; ZNF410 (Y2H) [PMID 16169070]; SIVA1 (Y2H) [PMID 16169070]; THAP1 (Y2H) [PMID 16189514]; RBM4B (Y2H) [PMID 16169070]; RPL7A (Y2H) [PMID 16169070]; PSMC2 (Y2H) [PMID 16169070]; SCMH1 (Y2H) [PMID 16169070]; DGKZ (Y2H) [PMID 16169070]